Pathway: L-tryptophan biosynthesis
Organism: Leptospira biflexa

Class: Amino-acid biosynthesis

Sub-pathway: L-tryptophan from chorismate
Step 1 of 5: Anthranilate synthase component 1, gene trpE, UniProt P20463, EC 4.1.3.27
  chorismate + L-glutamine = anthranilate + pyruvate + L-glutamate + H(+) [RHEA:21732]
  Cofactors: Mg(2+)
  Regulation: Feedback inhibited by tryptophan.
Step 1 of 5: Anthranilate synthase component 2, gene trpG, UniProt P20441, EC 4.1.3.27
  chorismate + L-glutamine = anthranilate + pyruvate + L-glutamate + H(+) [RHEA:21732]
  Function: Part of a heterotetrameric complex that catalyzes the two-step biosynthesis of anthranilate, an intermediate in the biosynthesis of L-tryptophan. In the first step, the glutamine-binding beta subunit (TrpG) of anthranilate synthase (AS) provides the glutamine amidotransferase activity which generates ammonia as a substrate that, along with chorismate, is used in the second step, catalyzed by the large alpha subunit of AS (TrpE) to produce anthranilate. In the absence of TrpG, TrpE can synthesize anthranilate directly from chorismate and high concentrations of ammonia (By similarity).
